Immune Oncology Model (SBML model, repository popellab/SPQSP_PDAC) (part 4 of 5)

235. Reaction_235: PDL1 [syn_M_C] <=> PDL1_aPDL1 [syn_M_C]
   rate = (2 * mw49a0fc00_d5d8_4e5d_9a1b_b1694d3bccc8 * mw09fb8181_003d_45c5_a7e9_07f0b2a9acee * mwc73fa5e3_57b2_447f_8a94_99826a3f1f92 / mwa263d130_dc4b_44c6_abb5_4ebe776dc380 - mwc1f6c1ce_165e_4391_9b73_d47e664e1475 * mw082210c0_2011_413f_bd14_c6bb74bda3d2) * mw4d9ec588_afed_4c85_b08d_bf2aa50051f3
   binding and unbinding of PDL1 to aPDL1 on C1 surface in synapse
236. Reaction_236: PDL1_aPDL1 [syn_M_C] + PDL1 [syn_M_C] <=> PDL1_aPDL1_PDL1 [syn_M_C]
   rate = (mw345e7806_446f_4894_89cc_8dcb30b4bfdd * mw49a0fc00_d5d8_4e5d_9a1b_b1694d3bccc8 * mw09fb8181_003d_45c5_a7e9_07f0b2a9acee * mw082210c0_2011_413f_bd14_c6bb74bda3d2 - 2 * mwc1f6c1ce_165e_4391_9b73_d47e664e1475 * mw8cec4785_fe6d_46aa_a56b_82a424db727c) * mw4d9ec588_afed_4c85_b08d_bf2aa50051f3
   binding and unbinding of PDL1 to PDL1-aPDL1 on cancer cell surface in synapse
237. Reaction_237: CD80m [syn_M_C] + CD80m [syn_M_C] <=> CD80 [syn_M_C]
   rate = (mw987dd5ad_d7b6_4b54_8a00_c55cd10d4344 * mw9299242f_ad76_456c_808b_43b06e2b58d3 * mw9299242f_ad76_456c_808b_43b06e2b58d3 - mw0a61c161_4fc0_40d9_87a3_64f24163f758 * mw2998a5c3_b701_443a_9dc0_a35e70fb67bd) * mw4d9ec588_afed_4c85_b08d_bf2aa50051f3
   self-association and dissociation of CD80 monomers in synapse
238. Reaction_238: CD80m [syn_M_C] + PDL1 [syn_M_C] <=> PDL1_CD80 [syn_M_C]
   rate = (mwa3170aec_3b8a_468a_8074_0d5c0b637273 * mw9299242f_ad76_456c_808b_43b06e2b58d3 * mw09fb8181_003d_45c5_a7e9_07f0b2a9acee - mw6442f08d_498c_416a_b743_26c51bb7f544 * mwc79be083_c59a_4b1c_9f9d_9f75af2a6f9b) * mw4d9ec588_afed_4c85_b08d_bf2aa50051f3
   binding and unbinding of CD80 and PDL1 in synapse
239. Reaction_239: C1 [V_T] => C_x [V_T]
   rate = mw70afec96_38f9_4f85_971a_ed59eecd6e20 * mw22786049_2a9d_40e4_9aff_093d3dc5ba86 * mw6da546e2_6209_4e0e_ae45_cb1b7fb0399c / (mw6da546e2_6209_4e0e_ae45_cb1b7fb0399c + mw31f0facd_a485_4989_aba2_d3b7cd35248c * mwc32fa7e7_85c8_4a5b_b642_bae234fef46b + mwa6ff7bf1_a341_4d0e_a749_c109c17a6db6) * (1 - mw0233157d_a259_4df6_b51c_94e35e24560a) * (1 - mw15ab9df5_f22e_4678_9ce3_4a2b2623a2b5)
   M1 macrophage-mediated killing of cancer cell
240. Reaction_240: (nothing) => TGFb [V_T]
   rate = mw1f3749d5_8e87_486e_a4f0_199ef2b76b1e * mwe602a542_08d2_41a5_bf02_fd8f6d9311cf
   TGF-β secretion by myCAFs (major source in PDAC, creates positive feedback loop)
241. Reaction_241: (nothing) => qPSC [V_T]
   rate = mw43b277e9_785b_4a00_aacf_7a80359cc3ea * mwf09ac71b_d714_4cd1_99aa_defabb610f96 * (mwb9e71337_680c_4102_aa63_b7fd09e1fb18 - mw2475d92c_af35_4ab9_bab9_f6439217ccfb / mwf09ac71b_d714_4cd1_99aa_defabb610f96) / mwb9e71337_680c_4102_aa63_b7fd09e1fb18
   Encounter resident PSCs as tumor expands into pancreas
242. Reaction_242: qPSC [V_T] => myCAF [V_T]
   rate = mw03f01aa9_6ec6_4fc7_b44b_a33542c16435 * mw2475d92c_af35_4ab9_bab9_f6439217ccfb * mwe176abc9_a060_4a16_b03e_aad7ed57c7bb / (mw7304dbc3_3772_4fe4_8a1e_4c4ab65417da + mwe176abc9_a060_4a16_b03e_aad7ed57c7bb)
   PSC activation to myCAF (TGFb-driven, Biffi 2019)
243. Reaction_243: qPSC [V_T] => iCAF [V_T]
   rate = mw9621bd6a_c091_4375_b446_972f301fbb15 * mw2475d92c_af35_4ab9_bab9_f6439217ccfb * mw32106652_46d7_45fb_8954_0a8dc72f61f8 * (1 + mw3a299b9e_7b8d_4660_86a6_98f52e59ddf5 * mw4e860ca5_896d_43b3_bda5_41d3c8204455)
   PSC activation to iCAF (IL-1-driven + IL-6 feedback)
244. Reaction_244: qPSC [V_T] => apCAF [V_T]
   rate = mwde808aa1_a7cc_44ce_9f33_084a6106e3c3 * mw2475d92c_af35_4ab9_bab9_f6439217ccfb
   PSC activation to apCAF (constitutive low rate, Elyada 2019)
245. Reaction_245: iCAF [V_T] => myCAF [V_T]
   rate = mw30590c79_5d57_4ecb_96e5_1dad19fd9590 * mw4250a215_c004_4b15_84c6_446c4f857e37 * mwe176abc9_a060_4a16_b03e_aad7ed57c7bb / (mw7304dbc3_3772_4fe4_8a1e_4c4ab65417da + mwe176abc9_a060_4a16_b03e_aad7ed57c7bb)
   iCAF->myCAF interconversion (TGFb-driven plasticity)
246. Reaction_246: myCAF [V_T] => iCAF [V_T]
   rate = mw5be38264_d498_4fb1_b462_1d4ec4c53a10 * mwe602a542_08d2_41a5_bf02_fd8f6d9311cf * mw32106652_46d7_45fb_8954_0a8dc72f61f8 * (1 + mw3a299b9e_7b8d_4660_86a6_98f52e59ddf5 * mw4e860ca5_896d_43b3_bda5_41d3c8204455)
   myCAF->iCAF interconversion (IL-1-driven + IL-6 feedback)
247. Reaction_247: (nothing) => myCAF [V_T]
   rate = mwbb546602_e0de_466b_a3e4_44b6de2cdc0e * mwe602a542_08d2_41a5_bf02_fd8f6d9311cf * (1 - mw1e2c505b_13b4_4138_ae85_b90bac59a4f8 / (mw10b8fca1_0f9c_4ace_8f47_a19a1a0636c0 * mwc32fa7e7_85c8_4a5b_b642_bae234fef46b + mw42d7fa38_bfd3_4102_9c58_73764bc3c185 * mwe7c2ea93_5c22_4b79_90db_ab1457684ace + mwa6ff7bf1_a341_4d0e_a749_c109c17a6db6))
   myCAF proliferation: logistic capacity = cancer paracrine + stiffness niche
248. Reaction_248: (nothing) => iCAF [V_T]
   rate = mw2408147c_3f58_4ef3_a7fb_ed247595b73b * mw4250a215_c004_4b15_84c6_446c4f857e37 * (1 - mw1e2c505b_13b4_4138_ae85_b90bac59a4f8 / (mw10b8fca1_0f9c_4ace_8f47_a19a1a0636c0 * mwc32fa7e7_85c8_4a5b_b642_bae234fef46b + mw42d7fa38_bfd3_4102_9c58_73764bc3c185 * mwe7c2ea93_5c22_4b79_90db_ab1457684ace + mwa6ff7bf1_a341_4d0e_a749_c109c17a6db6))
   iCAF proliferation: logistic capacity = cancer paracrine + stiffness niche
249. Reaction_249: (nothing) => apCAF [V_T]
   rate = mwc042046c_74e3_4382_ae2c_96f576694232 * mw38864ae4_2e5d_4037_ba5a_0c5059617715 * (1 - mw1e2c505b_13b4_4138_ae85_b90bac59a4f8 / (mw10b8fca1_0f9c_4ace_8f47_a19a1a0636c0 * mwc32fa7e7_85c8_4a5b_b642_bae234fef46b + mw42d7fa38_bfd3_4102_9c58_73764bc3c185 * mwe7c2ea93_5c22_4b79_90db_ab1457684ace + mwa6ff7bf1_a341_4d0e_a749_c109c17a6db6))
   apCAF proliferation: logistic capacity = cancer paracrine + stiffness niche (Elyada 2019)
250. Reaction_250: qPSC [V_T] => (nothing)
   rate = mw93dbcabd_4337_463b_827c_8443c9095413 * mw2475d92c_af35_4ab9_bab9_f6439217ccfb * mw5406a964_9b34_4425_9478_1d839f091548 / (mwc32fa7e7_85c8_4a5b_b642_bae234fef46b^2 + mw5406a964_9b34_4425_9478_1d839f091548)
   qPSC clearance upon tumor eradication
251. Reaction_251: iCAF [V_T] => (nothing)
   rate = mw93dbcabd_4337_463b_827c_8443c9095413 * mw4250a215_c004_4b15_84c6_446c4f857e37 * mw5406a964_9b34_4425_9478_1d839f091548 / (mwc32fa7e7_85c8_4a5b_b642_bae234fef46b^2 + mw5406a964_9b34_4425_9478_1d839f091548) * (1 - mwe7c2ea93_5c22_4b79_90db_ab1457684ace)
   iCAF clearance upon tumor eradication (suppressed by stiff ECM niche)
252. Reaction_252: myCAF [V_T] => (nothing)
   rate = mw93dbcabd_4337_463b_827c_8443c9095413 * mwe602a542_08d2_41a5_bf02_fd8f6d9311cf * mw5406a964_9b34_4425_9478_1d839f091548 / (mwc32fa7e7_85c8_4a5b_b642_bae234fef46b^2 + mw5406a964_9b34_4425_9478_1d839f091548) * (1 - mwe7c2ea93_5c22_4b79_90db_ab1457684ace)
   myCAF clearance upon tumor eradication (suppressed by stiff ECM niche)
253. Reaction_253: apCAF [V_T] => (nothing)
   rate = mw93dbcabd_4337_463b_827c_8443c9095413 * mw38864ae4_2e5d_4037_ba5a_0c5059617715 * mw5406a964_9b34_4425_9478_1d839f091548 / (mwc32fa7e7_85c8_4a5b_b642_bae234fef46b^2 + mw5406a964_9b34_4425_9478_1d839f091548) * (1 - mwe7c2ea93_5c22_4b79_90db_ab1457684ace)
   apCAF clearance upon tumor eradication (suppressed by stiff ECM niche)
254. Reaction_254: qPSC [V_T] => (nothing)
   rate = mw3a272674_990f_4a5f_86d2_664199c143ff * mw2475d92c_af35_4ab9_bab9_f6439217ccfb
   Constitutive death of quiescent PSCs
255. Reaction_255: iCAF [V_T] => (nothing)
   rate = mwfaf32bbb_5af0_4e26_ae23_5072994693be * mw4250a215_c004_4b15_84c6_446c4f857e37
   Constitutive death of iCAFs
256. Reaction_256: myCAF [V_T] => (nothing)
   rate = mwd4218768_ed07_4c63_b0a5_7348f73b508e * mwe602a542_08d2_41a5_bf02_fd8f6d9311cf
   Constitutive death of myCAFs
257. Reaction_257: apCAF [V_T] => (nothing)
   rate = mw16780fab_5dfb_46e4_9852_6a3e7fe61f47 * mw38864ae4_2e5d_4037_ba5a_0c5059617715
   Constitutive death of apCAFs
258. Reaction_258: (nothing) => collagen [V_T]
   rate = mw2bca162f_5d2f_4618_bae6_9f75e0765007 * (1 - mw8549cb82_e646_4ac0_9295_e7541f0f772b) * mwe602a542_08d2_41a5_bf02_fd8f6d9311cf * (mw6928f436_d683_4b84_bf90_858ecf11bd68 + (1 - mw6928f436_d683_4b84_bf90_858ecf11bd68) * mwe176abc9_a060_4a16_b03e_aad7ed57c7bb / (mwafb76ae7_b737_4850_8745_81eb45c95d59 + mwe176abc9_a060_4a16_b03e_aad7ed57c7bb))
   Collagen secretion by myCAFs (f_col_basal + (1-f_col_basal)*H_TGFb_col)
259. Reaction_259: collagen [V_T] => (nothing)
   rate = (mwe163e8f3_a985_42e9_ac3b_8c63776759d3 + mwb82748b9_50e0_49de_9000_bb88155e62e6 * mw265276b1_9d61_40af_8c05_18cdaa4b807e / mwf09ac71b_d714_4cd1_99aa_defabb610f96) * mw495fc6dd_7ebb_493a_a102_d254e705972b
   Collagen degradation: constitutive turnover + M2 macrophage MMP activity
260. Reaction_260: (nothing) => CXCL12 [V_T]
   rate = mw241104c7_f13e_41af_825f_2ef52897d3ae * mw4250a215_c004_4b15_84c6_446c4f857e37
   CXCL12 secretion by iCAFs (T cell exclusion, Elyada 2019, Ogawa 2021)
261. Reaction_261: (nothing) => CXCL12 [V_T]
   rate = mwf4ef1e39_b2bd_4512_a843_ce3f8636fe07 * mwc32fa7e7_85c8_4a5b_b642_bae234fef46b
   CXCL12 secretion by PDAC tumor cells (Feig et al. 2013)
262. Reaction_262: CXCL12 [V_T] => (nothing)
   rate = mwe9cc1c4e_6a91_4213_84be_77ddb46dd7ae * mw145a61db_e302_41fc_a831_3cddc4ebd99b * mwf09ac71b_d714_4cd1_99aa_defabb610f96
   CXCL12 degradation in tumor
263. Reaction_263: (nothing) => IL6 [V_T]
   rate = mwb66c7a66_0ff3_4837_a51c_fcb201be5240 * mw4250a215_c004_4b15_84c6_446c4f857e37
   IL-6 secretion by iCAFs (drives MDSC recruitment and M2 polarization)
264. Reaction_264: IL6 [V_T] => (nothing)
   rate = mwf858b573_2ceb_48af_84d2_928e4171ccd2 * mw51442474_e5cd_4ddd_a494_d27f28733f5c * mwf09ac71b_d714_4cd1_99aa_defabb610f96
   IL-6 degradation in tumor
265. Reaction_265: (nothing) => IL1 [V_T]
   rate = mwf0cbe124_3b16_41ed_9250_04fbd44663b5 * mwc32fa7e7_85c8_4a5b_b642_bae234fef46b
   IL-1alpha secretion by cancer cells
266. Reaction_266: IL1 [V_T] => (nothing)
   rate = mwaf97a46b_cbcc_45f3_985b_3ba8243fabed * mw7afe5eda_a0db_4c93_be5b_423ba93eda12 * mwf09ac71b_d714_4cd1_99aa_defabb610f96
   IL-1alpha degradation in tumor
267. Reaction_267: (nothing) => CCL5 [V_T]
   rate = mw5bdd769e_dbc8_4782_8fc9_57ba7558448d * mw4250a215_c004_4b15_84c6_446c4f857e37
   CCL5 secretion by iCAFs (inflammatory chemokine, Treg recruitment)
268. Reaction_268: P1 [V_T] => (nothing)
   rate = mwe7d56d0f_515b_46f6_9557_92b4cd2534fb * mw38864ae4_2e5d_4037_ba5a_0c5059617715 * mw01bed6bb_a6cb_4354_9b4e_6961747cbb26 * mwf09ac71b_d714_4cd1_99aa_defabb610f96
   Antigen sequestration by apCAFs (competes with professional APC uptake, Elyada 2019)
269. Reaction_269: Th [V_T] => Treg [V_T]
   rate = mw8f83d5bd_62c5_4f06_9f73_a1454deef5b3 * mw3ff3f3a5_6a5f_4eba_b35f_3ed976679544 * mw38864ae4_2e5d_4037_ba5a_0c5059617715 / (mw38864ae4_2e5d_4037_ba5a_0c5059617715 + mwdc7d4c48_06d6_4804_8c49_cbe114adcc3c) * mwdd13f486_0453_4977_a0f9_350d17d593dd
   Tolerogenic Th->Treg conversion by apCAFs (antigen-dependent, Elyada 2019)
270. Reaction_270: (nothing) => VEGF [V_T]
   rate = mw51431545_4d3d_4330_ad14_035e1199dc95 * mwe602a542_08d2_41a5_bf02_fd8f6d9311cf
   Angiogenic factor secretion by myCAFs (complements M2 macrophage secretion)
271. GVAX_clearance_ID: GVAX_cells [V_ID] => (nothing)
   rate = mw658d6c56_22f6_47b1_ae3b_51c28d7660bf * mw24932dfe_dcc7_4c70_8f4e_53b3ed392264
   GVAX cell clearance at injection site
272. GMCSF_production_ID: (nothing) => GMCSF [V_ID]
   rate = mw79c1ddcf_1e33_4a3d_8b55_1953b39ca133 * mw24932dfe_dcc7_4c70_8f4e_53b3ed392264 * mwb17f0758_ef23_48cc_8573_d12854cb23c4
   GM-CSF production by GVAX cells at injection site
273. GMCSF_degradation_ID: GMCSF [V_ID] => (nothing)
   rate = mwfa7dda3d_a198_465c_b5d1_4e35bcb5dc11 * mw8a5524a0_b29c_4696_ae26_6dfe0e12b092
   GM-CSF degradation at injection site
274. GVAX_antigen_release_ID: (nothing) => P1_GVAX [V_ID]
   rate = mw0912929a_b1ae_4bdf_bba7_7e541341a9d5 * mw658d6c56_22f6_47b1_ae3b_51c28d7660bf * mw24932dfe_dcc7_4c70_8f4e_53b3ed392264
275. P1_degradation_ID: P1_GVAX [V_ID] => (nothing)
   rate = mwb1f3b556_187e_4b2e_b0ec_4e3415898983 * mwa18901d7_9106_4fed_94dd_07b2e98c9d28
276. APC_recruitment_ID: (nothing) => APC [V_ID]
   rate = (mw7150b9bf_16b3_45c1_968d_77028d9f2394 + mw4439b8c5_bf6c_44aa_a8c2_85d56e8f07bd * mw852490c2_c599_483f_8ebe_d370b6869c17) * mw978a2092_c8cf_4fa9_8f17_b0c861f18e89 / (mw978a2092_c8cf_4fa9_8f17_b0c861f18e89 + mwabd77576_2716_47c3_9aa2_42cc03cf61f7 + mwc5e60800_1033_4b7d_9f5b_ec80faa286e5)
277. APC_maturation_ID: APC [V_ID] => mAPC [V_ID]
   rate = mw1176ccb1_d4f4_4a28_a22f_94045bae13b6
   APC maturation with antigen uptake at injection site
278. P1_consumption_ID: P1_GVAX [V_ID] => (nothing)
   rate = mw9a31a057_c1a1_4ecf_9c9d_9a225984b976 * mw1176ccb1_d4f4_4a28_a22f_94045bae13b6
   Antigen consumption tied to APC maturation events
279. APC_death_ID: APC [V_ID] => (nothing)
   rate = mw33d9a055_67b8_4b7f_a95c_d78b6df699e9 * mwabd77576_2716_47c3_9aa2_42cc03cf61f7
   APC death at injection site
280. mAPC_death_ID: mAPC [V_ID] => (nothing)
   rate = mw8014c40b_5de6_4cf0_bf24_f4ab90755bb0 * mwc5e60800_1033_4b7d_9f5b_ec80faa286e5
281. mAPC_migration_ID_LN: mAPC [V_ID] => mcDC2 [V_LN]
   rate = mw77b20c42_4a03_4564_ab27_437829d2e02f * mwc5e60800_1033_4b7d_9f5b_ec80faa286e5 / (1 + mw4827bae7_aada_422e_b010_351b4a8b6d24 / mwfadbc22d_2685_4e67_9189_f539ca30b55d)
282. Cy_degradation: Cy [V_C] => (nothing)
   rate = mw9b1e78fb_263c_4057_87f7_d013c5d05b98 * mwbef38f53_394a_43a0_95bb_23dd0a1f0b17
   Cyclophosphamide clearance (t1/2 ~12-24 hours)
283. Cy_Treg_depletion: Treg [V_T] => (nothing)
   rate = mwb9ac63bc_6d31_4c77_a651_f4f79d890820 * mw71c997f1_4b7d_45dd_8ffb_fb7357e85d0b * mwbef38f53_394a_43a0_95bb_23dd0a1f0b17 / (mw87af334b_a7a9_4495_8105_aed2db905c4d + mwbef38f53_394a_43a0_95bb_23dd0a1f0b17)
   Selective Treg depletion by low-dose cyclophosphamide

Rules and equations
- mwf09ac71b_d714_4cd1_99aa_defabb610f96 = mw5c364450_6cd0_4757_86b2_f226bb4c469f + ((mw10b48cf4_07c3_4604_a69c_437d1a15e864 + mwc32fa7e7_85c8_4a5b_b642_bae234fef46b) * mwd933280c_d58e_493f_a15f_93edbb7989a3 + (mwfc3250d1_30c6_43a0_a1ce_2bc87d514fa0 + mwdd7f1f9b_d686_422f_b84b_b1353a97b63c + mw08fba6a3_87b9_4b68_8fd1_a9e065e9108d) * mw35b56116_8c80_4022_b6ec_62753100c047) / mw1a8db6ad_0c26_42c9_a8f7_c719a9c9a27e + mw0c810908_ebf3_4cc2_9086_3fc460a1cb86 * mwf71e4ac0_022b_4a79_86f5_4df70ada5dfe / mw1a8db6ad_0c26_42c9_a8f7_c719a9c9a27e + mw2475d92c_af35_4ab9_bab9_f6439217ccfb * mw2afb1a13_3e73_46a6_9c23_eb0dc17fcb58 / mw1a8db6ad_0c26_42c9_a8f7_c719a9c9a27e + mw4250a215_c004_4b15_84c6_446c4f857e37 * mw7a9feaa2_5578_4700_831d_a3b976675da3 / mw1a8db6ad_0c26_42c9_a8f7_c719a9c9a27e + mwe602a542_08d2_41a5_bf02_fd8f6d9311cf * mw3c15a65b_6f2c_4759_ab3a_714e6854d3da / mw1a8db6ad_0c26_42c9_a8f7_c719a9c9a27e + mw38864ae4_2e5d_4037_ba5a_0c5059617715 * mw037f2028_a7c6_4a77_998b_0a329bccc578 / mw1a8db6ad_0c26_42c9_a8f7_c719a9c9a27e + mw495fc6dd_7ebb_493a_a102_d254e705972b / mw9fd362a3_a070_4731_adca_83e37efcd4cc
- mwc32fa7e7_85c8_4a5b_b642_bae234fef46b = 0 * mwa6ff7bf1_a341_4d0e_a749_c109c17a6db6 + mw22786049_2a9d_40e4_9aff_093d3dc5ba86
- mw08fba6a3_87b9_4b68_8fd1_a9e065e9108d = 0 * mwa6ff7bf1_a341_4d0e_a749_c109c17a6db6 + mw71c997f1_4b7d_45dd_8ffb_fb7357e85d0b + mw37e33fd6_30d4_4da0_89bf_4e21e5dc1eed + mw3ff3f3a5_6a5f_4eba_b35f_3ed976679544
- mw3a53dea4_3043_4c67_b12f_1e15b72ca5d5 = 0 * mwa6ff7bf1_a341_4d0e_a749_c109c17a6db6 + mwf67016fa_a32f_4af6_993b_539e080990fa + mw3c355e08_7a5e_4f44_ab69_2bec6ec17b62 + mwf276b8ef_afef_44eb_8b8b_45d213f78b8a
- mwff92a168_32dd_4bd6_96e0_903b7b3b8121 = 0 * mwa6ff7bf1_a341_4d0e_a749_c109c17a6db6 / mwc8c1e749_2cb5_46c5_af9a_38f9b176326d + (mw6b49180a_cee8_460d_aec8_4589645df32d + mw1b393e8d_4334_490c_aa90_fe8fc01f88fc) * mw22786049_2a9d_40e4_9aff_093d3dc5ba86 + mwa65fea01_dbc5_414e_9114_64ba5018a8f1 * mw22786049_2a9d_40e4_9aff_093d3dc5ba86 + mw70afec96_38f9_4f85_971a_ed59eecd6e20 * mw22786049_2a9d_40e4_9aff_093d3dc5ba86 * mw6da546e2_6209_4e0e_ae45_cb1b7fb0399c / (mw6da546e2_6209_4e0e_ae45_cb1b7fb0399c + mw31f0facd_a485_4989_aba2_d3b7cd35248c * mwc32fa7e7_85c8_4a5b_b642_bae234fef46b + mwa6ff7bf1_a341_4d0e_a749_c109c17a6db6) * (1 - mw0233157d_a259_4df6_b51c_94e35e24560a) * (1 - mw15ab9df5_f22e_4678_9ce3_4a2b2623a2b5)
- mw1b393e8d_4334_490c_aa90_fe8fc01f88fc = 0 / mwc8c1e749_2cb5_46c5_af9a_38f9b176326d
- mw377d5ff9_945a_4ca7_a86d_0cfbe6e646a4 = (mw3d85adc7_1e02_42c8_b03b_63bd7f71d266 + mwcc0a11bd_625e_471e_9d84_f4c8a8699fdd * mw1e2c505b_13b4_4138_ae85_b90bac59a4f8) * (1 - mw8549cb82_e646_4ac0_9295_e7541f0f772b / (mw8549cb82_e646_4ac0_9295_e7541f0f772b + mw123861c9_9dfd_4627_b237_67b17528c2de))
- mwb3b2b457_faf0_4168_a669_341bdf31b1db = mw71c997f1_4b7d_45dd_8ffb_fb7357e85d0b
- mw753f7f01_5251_464f_8be8_60a27066db5c = mw04a2a6fd_0ef5_4306_a341_48a27edcf7ad / (mw04a2a6fd_0ef5_4306_a341_48a27edcf7ad + mwd427fa85_7c7c_4a05_b0b8_b90dfcca663a)
- mw387e9ef6_08d9_4d79_8ef6_ed4e88c1956f = 1 / mw3bbaa631_eff3_484c_aee9_2bd856fbc692
- mwa65fea01_dbc5_414e_9114_64ba5018a8f1 = mwda47a807_c420_4d0b_9128_cff3d7003aeb * mw1b848780_9309_469b_b4fb_19bc0e5d6d2d * mw37e33fd6_30d4_4da0_89bf_4e21e5dc1eed / mwf09ac71b_d714_4cd1_99aa_defabb610f96 / mwa6ff7bf1_a341_4d0e_a749_c109c17a6db6 * (1 - mwfaa17fe8_8a36_479e_a2fd_b5c3aee9fb03) * mw37e33fd6_30d4_4da0_89bf_4e21e5dc1eed / (mw37e33fd6_30d4_4da0_89bf_4e21e5dc1eed + mw387e9ef6_08d9_4d79_8ef6_ed4e88c1956f * mwb3b2b457_faf0_4168_a669_341bdf31b1db + mwa6ff7bf1_a341_4d0e_a749_c109c17a6db6) * (1 - mw8033fcea_100e_4ad6_9f49_1f14010d6296) * (1 - mwc4e9b92b_122d_45f5_be6a_6902ed178ffc)
- mwd87a12a8_61b7_4e01_9bf3_c39b6717ce89 = mwff92a168_32dd_4bd6_96e0_903b7b3b8121 / (mwff92a168_32dd_4bd6_96e0_903b7b3b8121 + mw47270a85_0472_403a_b168_9dbf3ca4fe0e)
- mwe32d4c19_0e90_46e4_8f8c_c91cff7a19b1 = mwe176abc9_a060_4a16_b03e_aad7ed57c7bb / (mwe176abc9_a060_4a16_b03e_aad7ed57c7bb + mw6414b965_1f3a_4b23_86a6_3f630901c476)
- mw777dd3dc_a5f1_4a51_966e_3bd55530eefa = mw077d8e20_06cd_4649_a5c7_86860549f4d2 + mw998b1551_559f_4b0f_b908_a79972d8a9bb
- mw1cf95a0b_a6c6_4419_b6e0_d240e05a9b99 = mwe95f8908_644e_41f0_bc8b_8e3866e059b7 + mwd0bd60de_0c9c_48a7_9069_695e196ca387
- mw663d75b7_8090_4231_9438_9e6378459046 = mw04031d5a_c8fe_4f7c_9ff4_ba18bac3ff6d + mw4827bae7_aada_422e_b010_351b4a8b6d24
- mw10799a5a_d98b_4c8d_86cc_db2e763c8b39 = mwad42c8fc_de95_4c66_9632_6e3c08af44b7 * mw4827bae7_aada_422e_b010_351b4a8b6d24 / (mwad42c8fc_de95_4c66_9632_6e3c08af44b7 * mw4827bae7_aada_422e_b010_351b4a8b6d24 + mw9617a598_ca2d_47b2_83f6_fad61b4d6e68 * mwc3a88945_5041_4c91_8187_5b45618bb397 + mwa6ff7bf1_a341_4d0e_a749_c109c17a6db6)
- mw73ead123_1442_4ad2_b107_9027d88e533b = mwad42c8fc_de95_4c66_9632_6e3c08af44b7 * mw04031d5a_c8fe_4f7c_9ff4_ba18bac3ff6d / (mwad42c8fc_de95_4c66_9632_6e3c08af44b7 * mw04031d5a_c8fe_4f7c_9ff4_ba18bac3ff6d + mwd094f351_6fdd_4852_abd6_c6c02b958f75 * mw0e6944c6_7c3f_449d_bd7f_e1d43b8607b6 + mwa6ff7bf1_a341_4d0e_a749_c109c17a6db6)
- mwf66d2927_a502_4ae4_adfe_2e45b84d1ac5 = mwad42c8fc_de95_4c66_9632_6e3c08af44b7 * mw4827bae7_aada_422e_b010_351b4a8b6d24 / (mwad42c8fc_de95_4c66_9632_6e3c08af44b7 * mw4827bae7_aada_422e_b010_351b4a8b6d24 + mw9617a598_ca2d_47b2_83f6_fad61b4d6e68 * mwc3a88945_5041_4c91_8187_5b45618bb397 + mwa6ff7bf1_a341_4d0e_a749_c109c17a6db6)
- mw1ec64867_e5eb_427d_8bad_ce476ad17020 = mw37132c31_609a_4e33_979c_fc959802a841 / (mw37132c31_609a_4e33_979c_fc959802a841 + mw95ba574a_71eb_4d94_8da9_26920a1b5141) * (mw9b74ec51_6ef0_403d_bd23_e03150cc8e66 / (mw37132c31_609a_4e33_979c_fc959802a841 + mw9b74ec51_6ef0_403d_bd23_e03150cc8e66))^mw0fe62126_7953_433e_8375_eee14b763244 * 0.5 * (mwfd8af28b_f252_4a9a_a38b_9ea522f9d6ae / mwc3a88945_5041_4c91_8187_5b45618bb397 + mw60ccc530_b752_4c1e_ae13_a70dfbc46401 + mw37132c31_609a_4e33_979c_fc959802a841 / mw16521763_712c_4174_bf12_5554d0d2000a - mw60ccc530_b752_4c1e_ae13_a70dfbc46401 * sqrt(max(((mwfd8af28b_f252_4a9a_a38b_9ea522f9d6ae / mwc3a88945_5041_4c91_8187_5b45618bb397 + mw60ccc530_b752_4c1e_ae13_a70dfbc46401 + mw37132c31_609a_4e33_979c_fc959802a841 / mw16521763_712c_4174_bf12_5554d0d2000a) / mw60ccc530_b752_4c1e_ae13_a70dfbc46401)^2 - 4 * mwfd8af28b_f252_4a9a_a38b_9ea522f9d6ae / mwc3a88945_5041_4c91_8187_5b45618bb397 / mw60ccc530_b752_4c1e_ae13_a70dfbc46401, 0)))
- mw7d0793eb_1f04_424f_8529_6bc0f716e868 = mw1ec64867_e5eb_427d_8bad_ce476ad17020 / (mw1ec64867_e5eb_427d_8bad_ce476ad17020 + mwfea3a222_7795_4a2e_aa1d_35ab0898363f)
- mw547ce496_0e09_42e4_a5c5_80458aab5671 = mw0dfa48c9_1887_481e_830b_523fc783f623 / (mw0dfa48c9_1887_481e_830b_523fc783f623 + mw98fc1a13_1660_4491_8e3d_0bee6feec8a5) * (mw574f868c_71aa_4a9e_a39b_0c10a86d8dfc / (mw0dfa48c9_1887_481e_830b_523fc783f623 + mw574f868c_71aa_4a9e_a39b_0c10a86d8dfc))^mw3d406cc3_567c_4932_bc0f_3feffb576ae1 * 0.5 * (mwfbf8cf55_4529_4c82_96b6_1cf94e959afa / mw0e6944c6_7c3f_449d_bd7f_e1d43b8607b6 + mw0bdbc226_117f_4f5c_ba53_de7210cf9382 + mw0dfa48c9_1887_481e_830b_523fc783f623 / mwbad87485_5bc0_40ec_8f4b_999fccd91eac - mw0bdbc226_117f_4f5c_ba53_de7210cf9382 * sqrt(max(((mwfbf8cf55_4529_4c82_96b6_1cf94e959afa / mw0e6944c6_7c3f_449d_bd7f_e1d43b8607b6 + mw0bdbc226_117f_4f5c_ba53_de7210cf9382 + mw0dfa48c9_1887_481e_830b_523fc783f623 / mwbad87485_5bc0_40ec_8f4b_999fccd91eac) / mw0bdbc226_117f_4f5c_ba53_de7210cf9382)^2 - 4 * mwfbf8cf55_4529_4c82_96b6_1cf94e959afa / mw0e6944c6_7c3f_449d_bd7f_e1d43b8607b6 / mw0bdbc226_117f_4f5c_ba53_de7210cf9382, 0)))
- mw2e3d567d_6057_4c71_9e63_964d94292b9c = mw547ce496_0e09_42e4_a5c5_80458aab5671 / (mw547ce496_0e09_42e4_a5c5_80458aab5671 + mw59973033_aa40_4672_beb5_e0d31696ca38)
- mwb995824a_7e08_40eb_9a1e_4c338b1af2b8 = mw8bef91e7_9a71_419e_acc3_bd1bec64ee58 + mwda2140da_6a5a_4bf1_9f8f_91d7c6579693 + mwb0ae2e5d_1b64_4a04_8fe5_c65f608ebade + 2 * mw1e20c8f2_c03a_4f47_bf93_9c3fa807ac9e + mw8888796d_0661_4569_a981_387dde4e4391 + mwcbcce2ab_7301_45ff_914b_7d12a26b33d5 + mw14fbc91c_c207_42c1_834b_c68451115998
- mw46487638_031b_4d9e_a570_0959ff16e138 = mw912771a1_4d97_4a17_9037_261cca13d081 + mwb5f5e3a7_e85e_45ac_89ad_5bbaede08dd2
- mw8033fcea_100e_4ad6_9f49_1f14010d6296 = ((mwda2140da_6a5a_4bf1_9f8f_91d7c6579693 + mw912771a1_4d97_4a17_9037_261cca13d081) / mw8a0569d6_bdc2_4067_97e3_ebb9a9dbd117)^mw272f8899_bc11_4521_8232_081ea60c243b / (((mwda2140da_6a5a_4bf1_9f8f_91d7c6579693 + mw912771a1_4d97_4a17_9037_261cca13d081) / mw8a0569d6_bdc2_4067_97e3_ebb9a9dbd117)^mw272f8899_bc11_4521_8232_081ea60c243b + 1)
- mw683449bf_38bf_4245_95dc_3af5bfb963ad = ((mw26c01855_bb75_4661_9948_71c1136dcbc1 + mwa6902dee_811b_414a_989d_cce9243260ec + 2 * mw0a89d444_9d32_4796_83df_be9570011abc + mwcbcce2ab_7301_45ff_914b_7d12a26b33d5) / mw722bb36d_eca3_4873_a775_a720fa8422fb)^mw4963a017_5a72_4e29_b65c_7177442ba2ee / (((mw26c01855_bb75_4661_9948_71c1136dcbc1 + mwa6902dee_811b_414a_989d_cce9243260ec + 2 * mw0a89d444_9d32_4796_83df_be9570011abc + mwcbcce2ab_7301_45ff_914b_7d12a26b33d5) / mw722bb36d_eca3_4873_a775_a720fa8422fb)^mw4963a017_5a72_4e29_b65c_7177442ba2ee + 1)
- mw0ffb3e48_d3bf_4294_aac5_d3bd8964d06f = mw2ea13c9a_43be_4345_8d57_49365abfd8b8 + mwb4812a67_08fb_4dbd_80b2_f5be0fec9e21 + mw6df0a8f8_65fb_43c8_982b_6aa45fba7e20 + 2 * mw2638470e_1fc6_4186_8b19_22f3e1001d09 + mw137765dd_efb6_4a67_95e6_5718a981316e + mwf47b7e6e_7350_4627_9149_6a955b4cbf14 + mw6bba406f_d254_4d89_9d99_d407db62dcd1
- mw54cb5598_e583_443d_b8b9_d91c58f11ff2 = mwa98c720f_5986_4e29_99cb_a8f14bdf6b43 + mw4cd14ddd_a998_4be1_b509_80ab75b14add
- mwa107223d_2f89_4783_9ea9_09a845db1b76 = ((mwb4812a67_08fb_4dbd_80b2_f5be0fec9e21 + mwa98c720f_5986_4e29_99cb_a8f14bdf6b43) / mw8a0569d6_bdc2_4067_97e3_ebb9a9dbd117)^mw272f8899_bc11_4521_8232_081ea60c243b / (((mwb4812a67_08fb_4dbd_80b2_f5be0fec9e21 + mwa98c720f_5986_4e29_99cb_a8f14bdf6b43) / mw8a0569d6_bdc2_4067_97e3_ebb9a9dbd117)^mw272f8899_bc11_4521_8232_081ea60c243b + 1)
- mwcb501b2b_aaf6_4f36_99bc_33d6e93e88d8 = ((mwd05e95f9_d491_48f4_bdf2_616878e16e58 + mwf18390dc_9c8f_43a0_b348_f2e16d44af85 + 2 * mw280af92a_a0ec_4635_9c69_3a436c964244 + mwf47b7e6e_7350_4627_9149_6a955b4cbf14) / mw722bb36d_eca3_4873_a775_a720fa8422fb)^mw4963a017_5a72_4e29_b65c_7177442ba2ee / (((mwd05e95f9_d491_48f4_bdf2_616878e16e58 + mwf18390dc_9c8f_43a0_b348_f2e16d44af85 + 2 * mw280af92a_a0ec_4635_9c69_3a436c964244 + mwf47b7e6e_7350_4627_9149_6a955b4cbf14) / mw722bb36d_eca3_4873_a775_a720fa8422fb)^mw4963a017_5a72_4e29_b65c_7177442ba2ee + 1)
- mwdae20c2f_b855_4446_9420_ce5d28e7d25f = mw97d2e8b0_f22b_4fd8_aff5_77c1ae9461ac + mw8ecfe944_89b4_439d_9d62_c33cf273380f * mwcb501b2b_aaf6_4f36_99bc_33d6e93e88d8 + mwe0122594_5247_4fc0_8254_6903c0985d34 * mwa3988d94_7f82_404f_9b37_67ed1c7c5e29 / (mw5596f303_6e71_4c02_bd71_35550abd3f04 + mwa3988d94_7f82_404f_9b37_67ed1c7c5e29)
- mwf0328dc6_5c5e_4bf1_814e_f1874c9b0d93 = mw97d2e8b0_f22b_4fd8_aff5_77c1ae9461ac + mw8ecfe944_89b4_439d_9d62_c33cf273380f * mwcb501b2b_aaf6_4f36_99bc_33d6e93e88d8 + mwa3e9480f_3d14_4019_8187_0f7063dcc03c * mwa3988d94_7f82_404f_9b37_67ed1c7c5e29 / (mw5596f303_6e71_4c02_bd71_35550abd3f04 + mwa3988d94_7f82_404f_9b37_67ed1c7c5e29)
- mwe047f97d_3ea7_4906_b528_bb217caa19f1 = mw97d2e8b0_f22b_4fd8_aff5_77c1ae9461ac + mw8ecfe944_89b4_439d_9d62_c33cf273380f * mwcb501b2b_aaf6_4f36_99bc_33d6e93e88d8 + mwa3e9480f_3d14_4019_8187_0f7063dcc03c * mwa3988d94_7f82_404f_9b37_67ed1c7c5e29 / (mw5596f303_6e71_4c02_bd71_35550abd3f04 + mwa3988d94_7f82_404f_9b37_67ed1c7c5e29)
- mw9709a0e7_4655_45db_a96f_045e87a8ea5d = mwe176abc9_a060_4a16_b03e_aad7ed57c7bb / (mwe176abc9_a060_4a16_b03e_aad7ed57c7bb + mwe23d6504_044f_4a6e_82dc_b3138cd85e77)
- mwc4e9b92b_122d_45f5_be6a_6902ed178ffc = mwe176abc9_a060_4a16_b03e_aad7ed57c7bb / (mwe176abc9_a060_4a16_b03e_aad7ed57c7bb + mwfc4310e5_f307_4485_89da_3129912f63d0)
- mw60f64ea9_3dac_442b_9bd2_ed55353d151b = mw2d96e95c_73fc_4ef7_8ee5_695bc2d2f71f / (mw26f7f8f6_f1b9_4ca6_9391_a12849a031b2 + mw2d96e95c_73fc_4ef7_8ee5_695bc2d2f71f)
- mw65bf6595_0437_4feb_8cf8_4d729315e5e5 = mwd306ebe5_a12b_43a8_9418_ce720e763033 / (mw59cdf085_49c0_4c3a_9456_801f9e1811b1 + mwd306ebe5_a12b_43a8_9418_ce720e763033)
- mw1ca034a8_cfc3_495d_b41a_39b3ac4daed3 = mwd306ebe5_a12b_43a8_9418_ce720e763033 / (mwd3bdeafc_44d0_4fe3_af4f_0966e3a83fe4 + mwd306ebe5_a12b_43a8_9418_ce720e763033)
- mw29ae5bab_a1a7_4a36_9dce_eb6fdbc74b87 = 1 - (1 - mw60f64ea9_3dac_442b_9bd2_ed55353d151b) * (1 - mw65bf6595_0437_4feb_8cf8_4d729315e5e5)
- mwdebf05ca_7a20_4812_a7d2_a3f14d43f22e = mw09fb8181_003d_45c5_a7e9_07f0b2a9acee + mwf4bc91a5_4501_4b3e_9291_5aac84d8a741 + mw082210c0_2011_413f_bd14_c6bb74bda3d2 + 2 * mw8cec4785_fe6d_46aa_a56b_82a424db727c + mwc79be083_c59a_4b1c_9f9d_9f75af2a6f9b
- mwef69ff30_1883_4085_ab2f_f209adec7fc3 = mw6806c0c2_418a_4a82_95d8_9ec5433bcc5e + mw03601d96_ca1a_4505_bc03_f2a6777d7f67
- mw637136b2_edcb_4f09_ac2f_14e850231fb3 = (mw77efad6e_c86c_45ac_b85f_576f787f0318 / mw730e82fc_ecd6_45ba_9aeb_46e96ea40507)^mw298edfb5_1e94_4d8d_9ad1_4ed50ffe6bd7 / ((mw77efad6e_c86c_45ac_b85f_576f787f0318 / mw730e82fc_ecd6_45ba_9aeb_46e96ea40507)^mw298edfb5_1e94_4d8d_9ad1_4ed50ffe6bd7 + 1)
- mw448056f2_e3f7_4a13_868b_8cfdbf043ff2 = ((mwf4bc91a5_4501_4b3e_9291_5aac84d8a741 + mw6806c0c2_418a_4a82_95d8_9ec5433bcc5e) / mw8a0569d6_bdc2_4067_97e3_ebb9a9dbd117)^mw272f8899_bc11_4521_8232_081ea60c243b / (((mwf4bc91a5_4501_4b3e_9291_5aac84d8a741 + mw6806c0c2_418a_4a82_95d8_9ec5433bcc5e) / mw8a0569d6_bdc2_4067_97e3_ebb9a9dbd117)^mw272f8899_bc11_4521_8232_081ea60c243b + 1)
- mw0233157d_a259_4df6_b51c_94e35e24560a = 1 - (1 - mw637136b2_edcb_4f09_ac2f_14e850231fb3) * (1 - mw448056f2_e3f7_4a13_868b_8cfdbf043ff2)
- mw0c810908_ebf3_4cc2_9086_3fc460a1cb86 = mw6da546e2_6209_4e0e_ae45_cb1b7fb0399c + mw265276b1_9d61_40af_8c05_18cdaa4b807e
- mwd6363fc0_0791_4424_94db_5e22dbf85646 = mw94d42df1_391d_4e5e_85d6_44c32c805287 / (mw1d0a5425_448c_41d6_af92_77d327a1c577 + mw94d42df1_391d_4e5e_85d6_44c32c805287)
- mw15ab9df5_f22e_4678_9ce3_4a2b2623a2b5 = mw94d42df1_391d_4e5e_85d6_44c32c805287 / (mwd7aa1641_8610_4a72_8c8a_4d64278cef19 + mw94d42df1_391d_4e5e_85d6_44c32c805287)
- mwab9e7f0e_b5c4_4a67_8cd2_1bee4740d171 = mwb6b109c8_6b5b_4bd6_921b_577a9d89dca5 / (mw5cc10257_47fd_49da_bb0b_fa35fde38e81 + mwb6b109c8_6b5b_4bd6_921b_577a9d89dca5)
- mw8549cb82_e646_4ac0_9295_e7541f0f772b = mw495fc6dd_7ebb_493a_a102_d254e705972b / (mwf09ac71b_d714_4cd1_99aa_defabb610f96 * mw9fd362a3_a070_4731_adca_83e37efcd4cc)
- mw73f6569f_52bb_48f5_a536_0907693b8e94 = mw39602042_d219_4ad3_a050_9d0365837bfd * (mw28568e03_5cc4_44bc_8502_3cff7a9d37e2 / (mw8549cb82_e646_4ac0_9295_e7541f0f772b + 1e-06))^0.5
- mwfaa17fe8_8a36_479e_a2fd_b5c3aee9fb03 = 1 / (1 + (mw73f6569f_52bb_48f5_a536_0907693b8e94 / mw0abd9dcf_a6cc_4b23_a85c_91054130e8d5)^mw64dff5f3_5992_4649_a708_338186926b67)
- mwec4f3422_173e_4c06_8606_a262ccf3946e = 1 / (1 + (mw73f6569f_52bb_48f5_a536_0907693b8e94 / mw547a97b9_c73c_4c0e_9ea2_4648fc5f68b9)^mw64dff5f3_5992_4649_a708_338186926b67)
- mw28d765bb_9ec7_4a30_a1e2_9b75430682b3 = mwb0ae2e57_653f_4288_bc4c_16cfbd6a7c99 * (mw8549cb82_e646_4ac0_9295_e7541f0f772b / mw28568e03_5cc4_44bc_8502_3cff7a9d37e2)^mw53d075aa_b530_453d_9779_99dd4003e9ed
- mwa14b7e5b_ec88_4a4b_ac7d_6a884148ddc9 = mw28d765bb_9ec7_4a30_a1e2_9b75430682b3^mw9424c0d4_eef3_4980_a9fd_23cafa1fb9fa / (mw4e11a13b_a7c6_4c1e_a645_f360295a888c^mw9424c0d4_eef3_4980_a9fd_23cafa1fb9fa + mw28d765bb_9ec7_4a30_a1e2_9b75430682b3^mw9424c0d4_eef3_4980_a9fd_23cafa1fb9fa)
- mwe7c2ea93_5c22_4b79_90db_ab1457684ace = mw28d765bb_9ec7_4a30_a1e2_9b75430682b3^mwcf2c3b60_e80b_4f40_bc6d_2f18027369b8 / (mw9b767aeb_c221_4906_ac91_c4767416e3ab^mwcf2c3b60_e80b_4f40_bc6d_2f18027369b8 + mw28d765bb_9ec7_4a30_a1e2_9b75430682b3^mwcf2c3b60_e80b_4f40_bc6d_2f18027369b8)
- mw4e4371b3_8430_479b_82d9_5947f1bfd1cc = mw7afe5eda_a0db_4c93_be5b_423ba93eda12 / (mw1c1a2f11_3091_46ee_8a61_fd0a867b9445 * (1 + mw5a5cb673_5794_4ad0_af4f_60f395ca013b * mwe176abc9_a060_4a16_b03e_aad7ed57c7bb / (mw0cfba0de_2b94_40f4_aa2c_ebf7066b1852 + mwe176abc9_a060_4a16_b03e_aad7ed57c7bb)))